Obox4 (MGI:MGI:2149034)
GO-CAM causal activity model. Organism: Mus musculus.

Annotated activities:
- Obox4 acts causally upstream of or within negative regulation of MAP kinase activity [mutant phenotype: PMID 20154267]
- Obox4 has no recorded molecular function [no data found: GO_REF:0000015]
- Obox4 acts causally upstream of or within negative regulation of oocyte maturation [mutant phenotype: PMID 20154267]
- Obox4 acts causally upstream of or within negative regulation of meiotic nuclear division [mutant phenotype: PMID 20154267]
Other statements:
- Obox4 has no recorded location [no data found: GO_REF:0000015]